VCY: innate immunity interactions
Curated in InnateDB. Organism: Homo sapiens.

APP interacts with VCY (physical association). protein array, PMID 21832049